Relations of Homo sapiens H2AC4 in Comparative Toxicogenomics Database, through Pathway Commons
Gene-to-gene relations here were derived automatically, often by joining two papers through a shared chemical. They need not mean that one gene acts on the other.

H2AC4 has its expression controlled by ESR2 [PMID 20884965].
H2AC4 has its state changed by FLOT1 [PMID 22669515, 25895662]; FLOT2 [PMID 22669515, 25895662].
H2AC4 is affected by 2-palmitoylglycerol [PMID 37199045]; Arsenic [PMID 25304211]; N(alpha)-methyl-L-tryptophan [PMID 31054353]; aflatoxin B1 [PMID 27153756]; atrazine [PMID 22378314]; benzo[a]pyrene [PMID 22228805, 22316170]; berberine [PMID 27311644]; bisphenol A [PMID 29275510, 31601247]; cadmium atom [PMID 35301059]; cannabidiol [PMID 33244087]; cisplatin [PMID 27594783]; copper(II) sulfate [PMID 19549813]; fulvestrant [PMID 31601247]; genistein [PMID 20884965]; isoflavones [PMID 16365062]; lucanthone [PMID 21148553]; methylisothiazolinone [PMID 31629900]; paraoxon [PMID 24413757]; phenethyl isothiocyanate [PMID 26678675]; propanal [PMID 26079696]; silicon dioxide [PMID 23806026, 25895662]; sodium arsenite [PMID 23876855, 37682722]; versicolorin A [PMID 32106047].